MNXR155447: Metabolism (Formation/Degradation) of CysSerMet

Reaction: L-serine + L-cysteine + L-methionine = Cystyl-Seryl-Methionine + 2 H2O
Mass and charge balanced.
Compounds:
- L-serine (MNXM737787; chebi:33384), C3H7NO3, charge 0, SMILES [NH3+][C@@H](CO)C(=O)[O-]
- L-cysteine (MNXM738068; chebi:35235), C3H7NO2S, charge 0, SMILES [NH3+][C@@H](CS)C(=O)[O-]
- L-methionine (MNXM738804; chebi:57844), C5H11NO2S, charge 0, SMILES CSCC[C@H]([NH3+])C(=O)[O-]
- Cystyl-Seryl-Methionine (MNXM744682; biggM:cyssermet), C11H21N3O5S2, charge 0, SMILES CSCC[C@@H](NC(=O)[C@H](CO)NC(=O)[C@H](N)CS)C(=O)O
- H2O (WATER; mnx:WATER), H2O, charge 0, SMILES [H]O[H]

The same reaction in each source database:
- BiGG CYSSERMETr (Metabolism (Formation/Degradation) of CysSerMet): L-Cysteine + L-Methionine + L-Serine = 2 H2O H2O + Cystyl-Seryl-Methionine
- VMH CYSSERMETr: 2 Water + Cystyl-Seryl-Methionine => L-cysteine + L-serine + L-methionine
